Text mining of the figure suggests these Homo sapiens genes: ATG13, MTOR, EIF4E

Caption: This figure illustrates the different targets of mTOR, and how mTOR inhibitors affect the various metabolic and physiologic processes in the liver, leading to decreased cell survival and autophagy, decreased protein and lipid synthesis, and decreased ribosomal biogenesis.
Paper: The mTOR Pathway in Hepatic Malignancies. Mamatha Bhat, et al. Hepatology. ;58(2):810-818. PMC3688698, F3
Pathway figure: The mTOR Pathway in Hepatic Malignancies
